EC 3.1.1.73: feruloyl esterase (BRENDA) (part 4 of 13)
Reaction: feruloyl-polysaccharide + H2O = ferulate + Polysaccharide

Garcia-Conesa, M.T.; Crepin, V.F.; Goldson, A.J.; Williamson, G.; Cummings, N.J.; Connerton, I.F.; Faulds, C.B.; Kroon, P.A. The feruloyl esterase system of Talaromyces stipitatus: production of three discrete feruloyl esterases, including a novel enzyme, TsFaeC, with a broad substrate specificity (2004), J. Biotechnol., 108, 227-241.
Organisms: Talaromyces stipitatus, Talaromyces stipitatus CBS 375.48
Protein: faeC (Q70Y21) (feruloyl ersterasea type A and B; faeC (Q70Y21): feruloyl ersterasea type C) [Talaromyces stipitatus, Talaromyces stipitatus CBS 375.48]
Natural substrates and products: feruloyl polysaccharide + H2O -> ferulic acid + ? (involved in the degradation of plant cell wall material, breaks ferulic acid cross-links between cell wall components) [Talaromyces stipitatus, Talaromyces stipitatus CBS 375.48]; sugar beat pulp + H2O -> ferulic acid + ? [Talaromyces stipitatus, Talaromyces stipitatus CBS 375.48]; wheat bran + H2O -> ferulic acid + ? [Talaromyces stipitatus, Talaromyces stipitatus CBS 375.48]
Substrates and products: methyl caffeate + H2O -> caffeic acid + methanol [Talaromyces stipitatus, Talaromyces stipitatus CBS 375.48]; methyl caffeate + H2O -> caffeic acid + methanol (very low activity of type A enzyme) [Talaromyces stipitatus, Talaromyces stipitatus CBS 375.48]; methyl ferulate + H2O -> ferulic acid + methanol [Talaromyces stipitatus]; methyl ferulate + H2O -> ferulic acid + methanol (low activity of type B enzyme) [Talaromyces stipitatus]; methyl p-coumarate + H2O -> p-coumaric acid + methanol [Talaromyces stipitatus]; methyl p-coumarate + H2O -> p-coumaric acid + methanol (very low activity of type A enzyme) [Talaromyces stipitatus]; methyl sinapinate + H2O -> sinapic acid + methanol [Talaromyces stipitatus, Talaromyces stipitatus CBS 375.48]; methyl sinapinate + H2O -> sinapic acid + methanol (product: no activity of type B enzyme) [Talaromyces stipitatus, Talaromyces stipitatus CBS 375.48]; O-[5-O-[(E)-feruloyl]-alpha-L-arabinofuranosyl]-(1,3)-O-beta-D-xylopyranosyl-(1,4)-D-xylopyranose + H2O -> ferulic acid + ? (high activity of type A enzyme, moderate or low activity of type C and B enzymes) [Talaromyces stipitatus]; O-[5-O-[(E)-feruloyl]-alpha-L-arabinofuranosyl]-(1,3)-O-beta-D-xylopyranosyl-(1,4)-D-xylopyranose + H2O -> ferulic acid + ? (low activity of type C enzyme) [Talaromyces stipitatus]; [2-O-(trans-feruloyl)-alpha-L-arabinofuranosyl]-(1,5)-L-arabinofuranose + H2O -> ferulic acid + ? [Talaromyces stipitatus]; [2-O-(trans-feruloyl)-alpha-L-arabinofuranosyl]-(1,5)-L-arabinofuranose + H2O -> ferulic acid + ? (no activity of type A enzyme) [Talaromyces stipitatus]
Localisation: extracellular [Talaromyces stipitatus]
Post-translational modification: glycoprotein (difference between theoretical and detected molecular mass indicates glycosylation) [Talaromyces stipitatus]
Subunits: x * 35000, type A and B enzymes, SDS-PAGE [Talaromyces stipitatus]; x * 55340, type C enzyme, calculated from the deduced amino acid sequence, x * 66000, smeared band on SDS-PAGE [Talaromyces stipitatus]
Molecular weight: 35000 Da (x * 35000, type A and B enzymes, SDS-PAGE) [Talaromyces stipitatus]; 55340 Da (x * 55340, type C enzyme, calculated from the deduced amino acid sequence, x * 66000, smeared band on SDS-PAGE) [Talaromyces stipitatus]; 66000 Da (x * 55340, type C enzyme, calculated from the deduced amino acid sequence, x * 66000, smeared band on SDS-PAGE) [Talaromyces stipitatus]
pH optimum: 6-7 (type C enzyme) [Talaromyces stipitatus]
pH range: 2.6 (34% of activity) [Talaromyces stipitatus]; 4 (50% of activity) [Talaromyces stipitatus]; 5.6 (95% of activity) [Talaromyces stipitatus]; 7.7 (88% of activity) [Talaromyces stipitatus]
Temperature optimum: 60 °C (type C enzyme) [Talaromyces stipitatus]
Temperature range: 70 °C (20% of activity) [Talaromyces stipitatus]; 80 °C (4% of activity) [Talaromyces stipitatus]
pI: 3.5 (type A enzyme, isoelectric focusing) [Talaromyces stipitatus]; 4.6 (type C enzyme, isoelectric focusing) [Talaromyces stipitatus]; 5.3 (type B enzyme, isoelectric focusing) [Talaromyces stipitatus]
Thermal stability: 40 °C (unstable on incubation above 40°C) [Talaromyces stipitatus]; 60 °C (almost complete loss of activity within 10 min) [Talaromyces stipitatus]
Cloning: type C enzyme [Talaromyces stipitatus]
Purification: type A and B enzyme [Talaromyces stipitatus]; type C enzyme [Talaromyces stipitatus]

Topakas, E.; Christakopoulos, P.; Faulds, C.B. Comparison of mesophilic and thermophilic feruloyl esterases: characterization of their substrate specificity for methyl phenylalkanoates (2005), J. Biotechnol., 115, 355-366.
Organisms: Fusarium oxysporum, Thermothelomyces heterothallicus
Protein: feruloyl esterases type A and B [Fusarium oxysporum]; feruloyl esterases type B and C [Thermothelomyces heterothallicus]
Natural substrates and products: brewers spent grain + H2O -> ferulic acid + p-coumaric acid + 5,5'-diferulate + ? (product: 5,5-diferulate released only by type A of the enzyme) [Fusarium oxysporum]; brewers spent grain + H2O -> ferulic acid + p-coumaric acid + ? [Thermothelomyces heterothallicus]; feruloyl polysaccharide + H2O -> ferulic acid + ? (involved in the degradation of plant cell wall material, breaks ferulic acid cross-links between cell wall components) [Fusarium oxysporum, Thermothelomyces heterothallicus]; wheat bran + H2O -> ferulic acid + p-coumaric acid + ? [Thermothelomyces heterothallicus]; wheat bran + H2O -> ferulic acid + p-coumaric acid + 5,5'-diferulate + ? (product: 5,5-diferulate released only by type A of the enzyme) [Fusarium oxysporum]
Substrates and products: methyl 2-hydroxy cinnamate + H2O -> methanol + 2-hydroxycinnamic acid [Fusarium oxysporum, Thermothelomyces heterothallicus]; methyl 2-methoxycinnamate + H2O -> methanol + 2-methoxycinnamate [Fusarium oxysporum, Thermothelomyces heterothallicus]; methyl 3,4,5-trimethoxy cinnamate + H2O -> methanol + 3,4,5-trimethoxy cinnamic acid [Fusarium oxysporum, Thermothelomyces heterothallicus]; methyl 3,4-dichloro phenyl propionate + H2O -> methanol + 3,4-dichloro phenyl propionic acid [Fusarium oxysporum, Thermothelomyces heterothallicus]; methyl 3,4-dihydroxy cinnamate + H2O -> methanol + 3,4-dihydroxycinnamic acid [Fusarium oxysporum, Thermothelomyces heterothallicus]; methyl 3,4-dihydroxy-phenyl propionate + H2O -> methanol + 3,4-dihydroxy-phenyl propionic acid [Fusarium oxysporum, Thermothelomyces heterothallicus]; methyl 3,4-dimethoxy cinnamate + H2O -> methanol + 3,4-dimethoxy cinnamic acid [Fusarium oxysporum, Thermothelomyces heterothallicus]; methyl 3,4-methylene dioxy cinnamate + H2O -> methanol + 3,4-methylene dioxy cinnamic acid [Fusarium oxysporum, Thermothelomyces heterothallicus]; methyl 3,4-methylene dioxy phenyl propionate + H2O -> methanol + 3,4-methylene dioxy phenyl propionic acid [Fusarium oxysporum, Thermothelomyces heterothallicus]; methyl 3,5-dimethoxy cinnamate + H2O -> methanol + 3,5-dimethoxy cinnamic acid [Fusarium oxysporum, Thermothelomyces heterothallicus]; methyl 3-hydroxy-4-methoxycinnamate + H2O -> methanol + 3-hydroxy-4-methoxycinnamic acid [Fusarium oxysporum, Thermothelomyces heterothallicus]; methyl 3-hydroxycinnamate + H2O -> methanol + 3-hydroxycinnamic acid [Fusarium oxysporum, Thermothelomyces heterothallicus]; methyl 3-methoxycinnamate + H2O -> methanol + 3-methoxycinnamic acid [Fusarium oxysporum, Thermothelomyces heterothallicus]; methyl 4-hydroxy cinnamate + H2O -> methanol + 4-hydroxycinnamic acid [Fusarium oxysporum, Thermothelomyces heterothallicus]; methyl 4-hydroxy-3,5-dimethoxycinnamate + H2O -> methanol + 4-hydroxy-3,5-dimethoxycinnamic acid [Fusarium oxysporum, Thermothelomyces heterothallicus]; methyl 4-hydroxy-3,5-dimethoxyphenylacetate + H2O -> methanol + 4-hydroxy-3,5-dimethoxyphenylacetate [Fusarium oxysporum, Thermothelomyces heterothallicus]; methyl 4-hydroxy-3-methoxybenzoate + H2O -> methanol + 4-hydroxy-3-methoxybenzoate [Fusarium oxysporum, Thermothelomyces heterothallicus]; methyl 4-hydroxy-3-methoxycinnamate + H2O -> methanol + 4-hydroxy-3-methoxycinnamate [Fusarium oxysporum, Thermothelomyces heterothallicus]; methyl 4-hydroxy-3-methoxyphenylacetate + H2O -> methanol + 4-hydroxy-3-methoxyphenylacetate [Fusarium oxysporum, Thermothelomyces heterothallicus]; methyl 4-hydroxy-3-methoxyphenylpropionate + H2O -> methanol + 4-hydroxy-3-methoxyphenylpropionate [Fusarium oxysporum, Thermothelomyces heterothallicus]; methyl 4-hydroxybenzoate + H2O -> methanol + 4-hydroxybenzoate [Fusarium oxysporum, Thermothelomyces heterothallicus]; methyl 4-hydroxyphenylacetate + H2O -> methanol + 4-hydroxyphenylacetic acid [Fusarium oxysporum, Thermothelomyces heterothallicus]; methyl 4-methoxycinnamate + H2O -> methanol + 4-methoxycinnamic acid [Fusarium oxysporum, Thermothelomyces heterothallicus]; methyl cinnamate + H2O -> methanol + cinnamic acid [Fusarium oxysporum, Thermothelomyces heterothallicus]; methyl L-tyrosine + H2O -> methanol + ? [Fusarium oxysporum]; methyl L-tyrosine + H2O -> methanol + L-tyrosine [Thermothelomyces heterothallicus]
Localisation: extracellular [Fusarium oxysporum, Thermothelomyces heterothallicus]
Names used: FoFaeA [Fusarium oxysporum]; FoFaeB [Fusarium oxysporum]; StFaeB [Thermothelomyces heterothallicus]; StFaeC [Thermothelomyces heterothallicus]

Vafiadi, C.; Topakas, E.; Christakopoulos, P.; Faulds, C.B. The feruloyl esterase system of Talaromyces stipitatus: Determining the hydrolytic and synthetic specificity of TsFaeC (2006), J. Biotechnol., 125, 210-221.
Organisms: Talaromyces stipitatus, Thermothelomyces heterothallicus
Protein: expressed in Pichia pastoris [Talaromyces stipitatus]
Natural substrates and products: feruloyl polysaccharide + H2O -> ferulic acid + diferulic acid + ? (involved in the degradation of plant cell wall material, breaks ferulic acid cross-links between cell wall components) [Talaromyces stipitatus]
Substrates and products: 2-butyl ferulate + H2O -> ferulic acid + 2-butanol [Talaromyces stipitatus]; 3-[3-(3,4 dihydroxyphenyl)acryloyl] oxy-1,4,5-trihydroxycyclohexane-1-carboxylic acid + H2O -> ? [Thermothelomyces heterothallicus]; 3-[3-(3-4 dihydroxyphenyl)acryloyl] oxy-1,4,5 trihydroxycyclohexane-1-carboxylic acid + H2O -> ? [Talaromyces stipitatus]; ethyl cinnamate + H2O -> cinnamic acid + ethanol [Talaromyces stipitatus, Thermothelomyces heterothallicus]; ethyl ferulate + H2O -> ferulic acid + ethanol [Talaromyces stipitatus]; iso-butyl ferulate + H2O -> ferulic acid + iso-butanol [Talaromyces stipitatus]; iso-propyl ferulate + H2O -> ferulic acid + iso-propanol [Talaromyces stipitatus]; methyl 2-hydroxycinnamate + H2O -> 2-hydroxycinnamic acid + methanol [Talaromyces stipitatus]; methyl 3,4-dihydroxy-phenyl propionate + H2O -> methanol + 3,4-dihydroxy-phenyl propionic acid [Talaromyces stipitatus, Thermothelomyces heterothallicus]; methyl 3,4-dihydroxycinnamate + H2O -> 3,4-dihydroxycinnamic acid + methanol [Talaromyces stipitatus, Thermothelomyces heterothallicus]; methyl 3,4-dimethoxy cinnamate + H2O -> 3,4-dimethoxy cinnamic acid + methanol [Talaromyces stipitatus, Thermothelomyces heterothallicus]; methyl 3,4-methylene dioxy phenyl propionate + H2O -> methanol + 3,4-methylene dioxy phenyl propionic acid [Talaromyces stipitatus]; methyl 3,4-methylene dioxyphenyl propionate + H2O -> methyl 3,4-methylene dioxyphenyl propionic acid + methanol [Thermothelomyces heterothallicus]; methyl 3,5-dimethoxy cinnamate + H2O -> 3,5-dimethoxy cinnamic acid + methanol [Talaromyces stipitatus]; methyl 3-hydroxy-4-methoxycinnamate + H2O -> methanol + 3-hydroxy-4-methoxycinnamic acid [Thermothelomyces heterothallicus]; methyl 3-hydroxy-4-methoxycinnamate + H2O -> 3-hydroxy-4-methoxycinnamic acid + methanol [Talaromyces stipitatus]; methyl 3-hydroxycinnamate + H2O -> 3-hydroxycinnamic acid + methanol [Talaromyces stipitatus, Thermothelomyces heterothallicus]; methyl 3-methoxycinnamate + H2O -> methanol + 3-methoxycinnamic acid [Thermothelomyces heterothallicus]; methyl 3-methoxycinnamate + H2O -> 3-methoxycinnamic acid + methanol [Talaromyces stipitatus]; methyl 4-hydroxy-3,5-dimethoxycinnamate + H2O -> 4-hydroxy-3,5-dimethoxycinnamic acid + methanol [Talaromyces stipitatus]; methyl 4-hydroxy-3-methoxycinnamate + H2O -> 4-hydroxy-3-methoxycinnamic acid + methanol [Talaromyces stipitatus, Thermothelomyces heterothallicus]; methyl 4-hydroxy-3-methoxyphenylpropionate + H2O -> 4-hydroxy-3-methoxyphenylpropionic acid + methanol [Talaromyces stipitatus, Thermothelomyces heterothallicus]; methyl 4-hydroxycinnamate + H2O -> 4-hydroxycinnamic acid + methanol [Talaromyces stipitatus, Thermothelomyces heterothallicus]; methyl cinnamate + H2O -> cinnamic acid + methanol [Talaromyces stipitatus, Thermothelomyces heterothallicus]; methyl ferulate + H2O -> ferulic acid + methanol [Talaromyces stipitatus]; methyl ferulate + H2O -> ferulic acid + methanol (preferred substrate) [Talaromyces stipitatus]; methyl ferulate + L-arabinose -> L-arabinosyl ferulate + methanol (20% transesterification) [Talaromyces stipitatus]; methyl ferulate + L-arabinose -> ? (transesterification) [Talaromyces stipitatus, Thermothelomyces heterothallicus]; numerous derivatives of cinnamic acid esters tested for activity [Talaromyces stipitatus]; the other ferulic acid esters tested for hydrolysis show transesterification at rates between 0.2 and 1.4% [Talaromyces stipitatus]; n-butyl ferulate + H2O -> ferulic acid + n-butanol [Talaromyces stipitatus]; n-butyl ferulate + H2O -> ferulic acid + butanol [Talaromyces stipitatus]; n-propyl ferulate + H2O -> ferulic acid + n-propanol [Talaromyces stipitatus]
KM: 0.01 mM for methyl 4-hydroxy cinnamate [Talaromyces stipitatus]; 0.015 mM for methyl 2-hydroxy cinnamate [Talaromyces stipitatus]; 0.016 mM for methyl 4-hydroxy-3-methoxy phenyl propionate [Talaromyces stipitatus]; 0.025 mM for methyl 3-hydroxy cinnamate [Talaromyces stipitatus]; 0.035 mM for iso-propyl ferulate [Talaromyces stipitatus]; 0.035 mM for iso-propyl ferulate (hydrolysis) [Talaromyces stipitatus]; 0.04 mM for methyl ferulate [Talaromyces stipitatus]; 0.04 mM for n-propyl ferulate [Talaromyces stipitatus]; 0.04 mM for methyl 4-hydroxy-3-methoxy cinnamate [Talaromyces stipitatus]; 0.04 mM for methyl ferulate (hydrolysis) [Talaromyces stipitatus]; 0.04 mM for n-propyl ferulate (hydrolysis) [Talaromyces stipitatus]; 0.045 mM for ethyl ferulate [Talaromyces stipitatus]; 0.045 mM for ethyl ferulate (hydrolysis) [Talaromyces stipitatus]; 0.05 mM for 2-butyl ferulate [Talaromyces stipitatus]; 0.05 mM for 2-butyl ferulate (hydrolysis) [Talaromyces stipitatus]; 0.075 mM for methyl 3,5-dimethoxy cinnamate [Talaromyces stipitatus]; 0.076 mM for iso-butyl ferulate [Talaromyces stipitatus]; 0.076 mM for iso-butyl ferulate (hydrolysis) [Talaromyces stipitatus]; 0.106 mM for n-butyl ferulate [Talaromyces stipitatus]; 0.106 mM for n-butyl ferulate (hydrolysis) [Talaromyces stipitatus]; 0.118 mM for methyl cinnamate [Talaromyces stipitatus]; 0.14 mM for methyl 3,4-dihydroxy cinnamate [Thermothelomyces heterothallicus]; 0.22 mM for methyl 3-hydroxy cinnamate [Thermothelomyces heterothallicus]; 0.301 mM for methyl 3-methoxy cinnamate [Talaromyces stipitatus]; 0.33 mM for methyl cinnamate [Thermothelomyces heterothallicus]; 0.37 mM for methyl 4-hydroxy-3,5-dimethoxy cinnamate [Talaromyces stipitatus]; 0.47 mM for methyl 3-methoxy cinnamate [Thermothelomyces heterothallicus]; 0.533 mM for methyl 3-hydroxy-4-methoxy cinnamate [Talaromyces stipitatus]; 0.57 mM for methyl 4-hydroxy-3,5-dimethoxy cinnamate [Thermothelomyces heterothallicus]; 0.59 mM for methyl 4-hydroxy cinnamate [Thermothelomyces heterothallicus]; 0.626 mM for methyl 3,4-dimethoxy cinnamate [Talaromyces stipitatus]; 0.63 mM for methyl 3-hydroxy-4-methoxy cinnamate [Thermothelomyces heterothallicus]; 0.65 mM for methyl 3,4-dimethoxy cinnamate [Thermothelomyces heterothallicus]; 0.76 mM for methyl 3,4-dihydroxy-phenyl propionate [Thermothelomyces heterothallicus]; 1.06 mM for methyl 4-hydroxy-3-methoxy phenyl propionate [Thermothelomyces heterothallicus]; 1.64 mM for methyl 4-hydroxy-3-methoxy cinnamate [Thermothelomyces heterothallicus]
kcat: 0.05 s-1 for methyl cinnamate [Thermothelomyces heterothallicus]; 0.05 s-1 for methyl 3-hydroxy-4-methoxy cinnamate [Thermothelomyces heterothallicus]; 0.067 s-1 for methyl 3,4-dimethoxy cinnamate [Thermothelomyces heterothallicus]; 0.1 s-1 for methyl 3,5-dimethoxy cinnamate [Talaromyces stipitatus]; 0.117 s-1 for methyl 3-hydroxy cinnamate [Thermothelomyces heterothallicus]; 0.133 s-1 for methyl 3,4-dihydroxy cinnamate [Thermothelomyces heterothallicus]; 0.183 s-1 for methyl 3,4-dihydroxy-phenyl propionate [Thermothelomyces heterothallicus]; 0.22 s-1 for methyl 3-methoxy cinnamate [Thermothelomyces heterothallicus]; 0.25 s-1 for methyl 3,4-dimethoxy cinnamate [Talaromyces stipitatus]; 0.4 s-1 for methyl 4-hydroxy-3,5-dimethoxy cinnamate [Thermothelomyces heterothallicus]; 0.533 s-1 for methyl 4-hydroxy cinnamate [Thermothelomyces heterothallicus]; 0.7 s-1 for methyl 3-hydroxy-4-methoxy cinnamate [Talaromyces stipitatus]; 0.87 s-1 for methyl 4-hydroxy-3-methoxy phenyl propionate [Thermothelomyces heterothallicus]; 2.2 s-1 for methyl 2-hydroxy cinnamate [Talaromyces stipitatus]; 2.6 s-1 for methyl 4-hydroxy-3-methoxy cinnamate [Thermothelomyces heterothallicus]; 3.5 s-1 for methyl cinnamate [Talaromyces stipitatus]; 9.3 s-1 for methyl 4-hydroxy-3,5-dimethoxy cinnamate [Talaromyces stipitatus]; 9.55 s-1 for methyl 4-hydroxy cinnamate [Talaromyces stipitatus]; 9.65 s-1 for methyl ferulate [Talaromyces stipitatus]; 9.65 s-1 for methyl 4-hydroxy-3-methoxy cinnamate [Talaromyces stipitatus]; 10 s-1 for methyl ferulate (hydrolysis) [Talaromyces stipitatus]; 15.9 s-1 for methyl 3-methoxy cinnamate [Talaromyces stipitatus]; 20.27 s-1 for methyl cinnamate [Talaromyces stipitatus]; 24.1 s-1 for methyl 3-hydroxy cinnamate [Talaromyces stipitatus]; 27.28 s-1 for methyl 3-methoxy cinnamate [Talaromyces stipitatus]; 64.45 s-1 for methyl 3,4-dihydroxy-phenyl propionate [Talaromyces stipitatus]; 125.9 s-1 for methyl 4-hydroxy-3-methoxy phenyl propionate [Talaromyces stipitatus]; 142 s-1 for methyl 3,4-dihydroxy-phenyl propionate [Talaromyces stipitatus]; 1345 s-1 for 2-butyl ferulate [Talaromyces stipitatus]; 1345 s-1 for 2-butyl ferulate (hydrolysis) [Talaromyces stipitatus]; 1358 s-1 for n-propyl ferulate [Talaromyces stipitatus]; 1358 s-1 for n-propyl ferulate (hydrolysis) [Talaromyces stipitatus]; 2644 s-1 for iso-propyl ferulate [Talaromyces stipitatus]; 2645 s-1 for iso-propyl ferulate (hydrolysis) [Talaromyces stipitatus]; 2989 s-1 for iso-butyl ferulate [Talaromyces stipitatus]; 2989 s-1 for iso-butyl ferulate (hydrolysis) [Talaromyces stipitatus]; 3378 s-1 for n-butyl ferulate [Talaromyces stipitatus]; 3378 s-1 for n-butyl ferulate (hydrolysis) [Talaromyces stipitatus]; 9570 s-1 for ethyl ferulate [Talaromyces stipitatus]; 9570 s-1 for ethyl ferulate (hydrolysis) [Talaromyces stipitatus]
Localisation: extracellular [Talaromyces stipitatus]
Temperature optimum: 40 °C [Talaromyces stipitatus]
Organic solvents: n-hexane (n-hexane/t-butanol/water, suitable solvent for transesterification) [Talaromyces stipitatus]; t-butanol (n-hexane/t-butanol/water, suitable solvent for transesterification) [Talaromyces stipitatus]
Cloning: expressed in Pichia pastoris [Talaromyces stipitatus]
Application: medicine (potential use for providing ferulic acid as precursor for the synthesis of cinnamic acid and its derivatives as anti-cancer drugs and for antimicrobial, antiviral and anti-inflammatory agents) [Talaromyces stipitatus]
Names used: StFaeC [Thermothelomyces heterothallicus]; TsFaeC [Talaromyces stipitatus]

Hermoso, J.A.; Sanz-Aparicio, J.; Molina, R.; Juge, N.; Gonzalez, R.; Faulds, C.B. The crystal structure of feruloyl esterase A from Aspergillus niger suggests evolutive functional convergence in feruloyl esterase family (2004), J. Mol. Biol., 338, 495-506.
Organisms: Aspergillus niger
Protein: feruloyl esterase type A
Natural substrates and products: feruloyl polysaccharide + H2O -> ferulic acid + 5,5'-diferulic acid + arabinoxylan + ? (involved in the degradation of plant cell wall material, breaks ferulic acid cross-links between cell wall components)
Localisation: extracellular
Crystal structure: hanging drop vapor diffusion method
Cloning: expressed in Pichia pastoris
Purification: recombinant enzyme
Names used: AnFaeA

Hatzakis, N.S.; Daphnomili, D.; Smonou, I. Ferulic acid esterase from Humicola Insolens catalyzes enantioselective transesterification of secondary alcohols (2003), J. Mol. Catal. B, 21, 309-311.
Organisms: Humicola insolens
Natural substrates and products: feruloyl polysaccharide + H2O -> ferulic acid + ? (involved in the degradation of plant cell wall material, breaks ferulic acid cross-links between cell wall components; product: monomeric and 5,5 dimeric forms released from insoluble plant cell wall material)
Substrates and products: 1-(1,1'-biphenyl)-4-yl-1-ethanol + vinyl acetate -> ? (transesterification, 17% conversion with a 30-fold excess of vinyl acetate, high enantioselectivity with R enantiopreference); 1-(3-methylphenyl)-1-ethanol + vinyl acetate -> ? (transesterification, 52% conversion with a 30fold excess of vinyl acetate, high enantioselectivity with R enantiopreference); 1-(4-isopropylphenyl)-1-ethanol + vinyl acetate -> ? (transesterification, 7% conversion with a 30fold excess of vinyl acetate, high enantioselectivity with R enantiopreference); 1-(4-methoxyphenyl)-1-ethanol + vinyl acetate -> ? (transesterification, 18% conversion with a 30fold excess of vinyl acetate, high enantioselectivity with R enantiopreference); 1-(4-pyridinyl)-1-ethanol + vinyl acetate -> 1-pyridin-4-ylethylacetate + prop-2-en-1-ol (transesterification, 50% conversion with a 30fold excess of vinyl acetate, high enantioselectivity with R enantiopreference); 1-phenyl-1-ethanol + vinyl acetate -> ? (transesterification, 23% conversion with a 30fold excess of vinyl acetate, high enantioselectivity with R enantiopreference); 1-phenyl-1-propanol + vinyl acetate -> ? (transesterification, 25% conversion with a 30fold excess of vinyl acetate, high enantioselectivity with R enantiopreference)
Localisation: extracellular
Application: synthesis (potential for the production of ferulic acid as antioxidant, food preservative, anti-inflammatory and antitumor agent, photoprotectant or flavor precursor)

Asther, M.; Haon, M.; Roussos, S.; Record, E.; Delattre, M.; Lesage-Meessen, L.; Labat, M.; Asther, M. Feruloyl esterase from Aspergillus niger: a comparison of the production in solid state and submerged fermentation (2002), Process Biochem., 38, 685-691.
Organisms: Aspergillus niger, Aspergillus niger I-1472
Protein: solid state fermentation [Aspergillus niger, Aspergillus niger I-1472]
Natural substrates and products: arabinoxylan + H2O -> ferulic acid + ? [Aspergillus niger, Aspergillus niger I-1472]; feruloyl polysaccharide + H2O -> ferulic acid + ? (involved in the degradation of plant cell wall material, breaks ferulic acid cross-links between cell wall components) [Aspergillus niger, Aspergillus niger I-1472]; pectin + H2O -> ferulic acid + ? [Aspergillus niger, Aspergillus niger I-1472]
Substrates and products: methyl caffeate + H2O -> caffeic acid + methanol [Aspergillus niger, Aspergillus niger I-1472]; methyl ferulate + H2O -> ferulic acid + methanol (most effective substrate) [Aspergillus niger]; methyl p-coumarate + H2O -> p-coumaric acid + methanol [Aspergillus niger]; methyl sinapinate + H2O -> sinapic acid + methanol [Aspergillus niger, Aspergillus niger I-1472]
Localisation: extracellular [Aspergillus niger]
Application: synthesis (potential for the production of ferulic acid as antioxidant or flavor precursor) [Aspergillus niger]

Crepin, V.F.; Faulds, C.B.; Connerton, I.F. Production and characterization of the Talaromyces stipitatus feruloyl esterase FAEC in Pichia pastoris: identification of the nucleophilic serine (2003), Protein Expr. Purif., 29, 176-184.
Organisms: Talaromyces stipitatus, Talaromyces stipitatus CBS 375.48
Protein: faeC (Q70Y21) [Talaromyces stipitatus, Talaromyces stipitatus CBS 375.48]
Natural substrates and products: feruloyl polysaccharide + H2O -> ferulic acid + ? (involved in the degradation of plant cell wall material, breaks ferulic acid cross-links between cell wall components) [Talaromyces stipitatus, Talaromyces stipitatus CBS 375.48]; hemicellulose + H2O -> ferulic acid + lignin + ? (involved in the degradation of plant cell wall material, breaks ferulic acid cross-links between cell wall components) [Talaromyces stipitatus, Talaromyces stipitatus CBS 375.48]
Substrates and products: methyl caffeate + H2O -> caffeic acid + methanol [Talaromyces stipitatus, Talaromyces stipitatus CBS 375.48]; methyl ferulate + H2O -> ferulic acid + methanol [Talaromyces stipitatus, Talaromyces stipitatus CBS 375.48]; methyl p-coumarate + H2O -> p-coumaric acid + methanol [Talaromyces stipitatus]; methyl sinapinate + H2O -> sinapic acid + methanol [Talaromyces stipitatus, Talaromyces stipitatus CBS 375.48]
KM: 0.01 mM for methyl p-coumarate (pH 6.0, 37°C) [Talaromyces stipitatus]; 0.04 mM for methyl ferulate (pH 6.0, 37°C) [Talaromyces stipitatus]; 0.37 mM for methyl sinapinate (pH 6.0, 37°C) [Talaromyces stipitatus]
kcat: 0.04-1.97 s-1 for methyl sinapinate (pH 6.0, 37°C) [Talaromyces stipitatus]; 9.26 s-1 for methyl sinapinate (pH 6.0, 37°C) [Talaromyces stipitatus]; 9.55 s-1 for methyl p-coumarate (pH 6.0, 37°C) [Talaromyces stipitatus]; 9.65 s-1 for methyl ferulate (pH 6.0, 37°C) [Talaromyces stipitatus]
Localisation: extracellular [Talaromyces stipitatus]
Post-translational modification: glycoprotein [Talaromyces stipitatus]
Variants: additional amino acids at the N-terminus do not influence the activity [Talaromyces stipitatus]; S166A (complete loss of activity) [Talaromyces stipitatus]; S465A (no effect on activity) [Talaromyces stipitatus]
Subunits: monomer (1 * 55340, calculated from the deduced amino acid sequence, 1 * 72000, SDS-PAGE) [Talaromyces stipitatus]
Molecular weight: 55340 Da (1 * 55340, calculated from the deduced amino acid sequence, 1 * 72000, SDS-PAGE) [Talaromyces stipitatus]; 72000 Da (1 * 55340, calculated from the deduced amino acid sequence, 1 * 72000, SDS-PAGE) [Talaromyces stipitatus]
Cloning: expressed in Pichia pastoris [Talaromyces stipitatus]
Application: nutrition (broad range of application in the agri-food industries, production of ferulic as food preservative and as potential precursor for the production of flavor and photo-active agents) [Talaromyces stipitatus]

Levasseur, A.; Benoit, I.; Asther, M.; Asther, M.; Record, E. Homologous expression of the feruloyl esterase B gene from Aspergillus niger and characterization of the recombinant enzyme (2004), Protein Expr. Purif., 37, 126-133.
Organisms: Aspergillus niger, Aspergillus niger BRFM131
Protein: faeB (Q8WZI8) (feruloyl esterase B) [Aspergillus niger, Aspergillus niger BRFM131]
Natural substrates and products: feruloyl polysaccharide + H2O -> ferulic acid + ? (involved in the degradation of plant cell wall material, breaks ferulic acid cross-links between cell wall components) [Aspergillus niger, Aspergillus niger BRFM131]
Substrates and products: 5-O-caffeoyl quinic acid + H2O -> ? [Aspergillus niger, Aspergillus niger BRFM131]; methyl caffeate + H2O -> caffeic acid + methanol [Aspergillus niger, Aspergillus niger BRFM131]; methyl p-coumarate + H2O -> p-coumaric acid + methanol [Aspergillus niger, Aspergillus niger BRFM131]
KM: 0.03 mM for methyl p-coumarate [Aspergillus niger]; 0.13 mM for methyl caffeate [Aspergillus niger]; 0.16 mM for 5-O-caffeoyl quinic acid [Aspergillus niger]
Localisation: extracellular [Aspergillus niger]
Subunits: dimer (2 * 75000, SDS-PAGE, native mass by gel filtration) [Aspergillus niger]
Molecular weight: 75000 Da (2 * 75000, SDS-PAGE, native mass by gel filtration) [Aspergillus niger]; 150000 Da (gel filtration) [Aspergillus niger]
pH optimum: 6 [Aspergillus niger]
Temperature optimum: 50 °C [Aspergillus niger]
pI: 4.8 (isoelectric focusing) [Aspergillus niger]
Thermal stability: 40 °C (stable) [Aspergillus niger]; 45-50 °C (10-16% loss of activity within 120 min) [Aspergillus niger]; 55 °C (half life: 30 min) [Aspergillus niger]; 60 °C (rapid inactivation) [Aspergillus niger]
Cloning: expressed as His-tag fusion protein in a protease deficient Aspergillus niger strain [Aspergillus niger]
Purification: recombinant enzyme using His-tag [Aspergillus niger]
Application: nutrition (broad range of application in the agri-food industries, production of ferulic as food preservative and as potential precursor for the production of flavor and photo-active agents) [Aspergillus niger]; paper production (potential use in pulp bleaching) [Aspergillus niger]
Names used: FAEB [Aspergillus niger]; feruloyl esterase B [Aspergillus niger]

Prates, J.A.; Tarbouriech, N.; Charnock, S.J.; Fontes, C.M.; Ferreira, L.M.; Davies, G.J. The structure of the feruloyl esterase module of xylanase 10B from Clostridium thermocellum provides insights into substrate recognition (2001), Structure, 9, 1183-1190.
Organisms: Acetivibrio thermocellus
Natural substrates and products: feruloyl polysaccharide + H2O -> ferulic acid + ? (involved in the degradation of plant cell wall material, breaks ferulic acid cross-links between cell wall components); hydrolyzes the ester linkage between arabinofuranoside side chains and ferulic acid
Localisation: extracellular (located in the cellulosome)
Variants: S954A (inactive, unable to bind the sugar moiety of the substrate)
Crystal structure: native and mutant protein, hanging drop vapor diffusion method
Purification: recombinant enzyme using His-tag
Application: medicine (potential application of ferulic acid as antioxidant and anti-cancer agent); nutrition (ferulic acid is a potential precursor for the synthesis of aroma and flavoring compounds)
Names used: xylanase 10 (ferulate esterase domains are components of the multimodular xylanases 10A and 10B)

Vafiadi, C.; Topakas, E.; Wong, K.K.Y.; Suckling, I.D.; Christakopoulos, P. Mapping the hydrolytic and synthetic selectivity of a type C feruloyl esterase (StFaeC) from Sporotrichum thermophile using alkyl ferulates (2005), Tetrahedron, 16, 373-379.
Organisms: Thermothelomyces heterothallicus
Natural substrates and products: feruloyl polysaccharide + H2O -> ferulic acid + diferulic acid + ? (involved in the degradation of plant cell wall material, breaks ferulic acid cross-links between cell wall components)
Substrates and products: 2-butyl ferulate + H2O -> ferulic acid + 2-butanol; ethyl ferulate + H2O -> ferulic acid + ethanol; iso-butyl ferulate + H2O -> ferulic acid + iso-butanol; iso-propyl ferulate + H2O -> ferulic acid + iso-propanol; methyl ferulate + H2O -> ferulic acid + methanol; methyl ferulate + L-arabinose -> L-arabinosyl ferulate + methanol (40% transesterification after 160 h); the other substrates tested for hydrolysis show transesterification at rates between 2.7 and 6.3%; n-butyl ferulate + H2O -> ferulic acid + n-butanol; n-propyl ferulate + H2O -> ferulic acid + n-propanol
KM: 0.1 mM for iso-propyl ferulate (hydrolysis); 0.16 mM for 2-butyl ferulate (hydrolysis); 0.19 mM for iso-butyl ferulate (hydrolysis); 0.51 mM for ethyl ferulate (hydrolysis); 0.51 mM for n-propyl ferulate (hydrolysis); 0.73 mM for n-butyl ferulate (hydrolysis); 1.64 mM for methyl ferulate (hydrolysis); 3-3.2 mM for L-arabinose (transesterification in a n-hexane/t-butanol/water solvent system, 35°C); 68.9 mM for methyl ferulate (transesterification in a n-hexane/t-butanol/water solvent system, 35°C)
Localisation: extracellular
Temperature optimum: 35 °C (transesterification); 55 °C (hydrolytic activity)
Thermal stability: 45 °C (unstable above 45°C when incubated at pH 6.0 for 6 h)
Organic solvents: n-hexane (n-hexane/t-butanol/water, suitable solvent for transesterification); t-butanol (n-hexane/t-butanol/water, suitable solvent for transesterification)
Application: medicine (potential use for providing ferulic acid as precursor for the synthesis of cinnamic acid and its derivatives as anti-cancer drugs and for antimicrobial, antiviral and anti-inflammatory agents)
Names used: StFaeC